MNXR146673: undecaprenol kinase

Reaction: all-trans-undecaprenyl phosphate (MNXM1371451) + H(+) (MNXM1) + ADP (MNXM40333) = ATP (MNXM3) + all-trans-undecaprenol (MNXM739543)
Mass and charge balanced.
Compounds:
- all-trans-undecaprenyl phosphate (MNXM1371451; chebi:57654), C55H89O4P, charge -2, SMILES CC(C)=CCC/C(C)=C/CC/C(C)=C/CC/C(C)=C/CC/C(C)=C/CC/C(C)=C/CC/C(C)=C/CC/C(C)=C/CC/C(C)=C/CC/C(C)=C/CC/C(C)=C/COP(=O)([O-])[O-]
- H(+) (MNXM1; mnx:PROTON), H, charge 1, SMILES [H+]
- ADP (MNXM40333; chebi:456216), C10H12N5O10P2, charge -3, SMILES NC1=NC=NC2=C1N=CN2[C@@H]1O[C@H](COP(=O)([O-])OP(=O)([O-])[O-])[C@@H](O)[C@H]1O
- ATP (MNXM3; chebi:30616), C10H12N5O13P3, charge -4, SMILES NC1=NC=NC2=C1N=CN2[C@@H]1O[C@H](COP(=O)([O-])OP(=O)([O-])OP(=O)([O-])[O-])[C@@H](O)[C@H]1O
- all-trans-undecaprenol (MNXM739543; chebi:16591), C55H90O, charge 0, SMILES CC(C)=CCC/C(C)=C/CC/C(C)=C/CC/C(C)=C/CC/C(C)=C/CC/C(C)=C/CC/C(C)=C/CC/C(C)=C/CC/C(C)=C/CC/C(C)=C/CC/C(C)=C/CO
EC numbers: 2.7.1.66 (undecaprenol kinase)

The same reaction in each source database:
- Rhea 23752: all-trans-undecaprenol + ATP = all-trans-undecaprenyl phosphate + ADP + H(+)
- SABIO-RK 5224: ATP + Undecaprenol = ADP + Undecaprenyl phosphate
